Pathway figure: Negative Feedback Network Motifs in the TGFB Signaling Pathway
Paper: Characterization of Negative Feedback Network Motifs in the TGF-β Signaling Pathway. Daniel Nicklas, et al. PLoS One. 2013;8(12):e83531. PMC3875243, F2
Candidate Homo sapiens genes, from OCR of the figure and alias matching: C2

Caption: Horizontal arrows represent mass flow into and out of a species. Vertical arrows and flat-head lines terminating on a horizontal arrow denote activation or repression, respectively, of the targeted process. Processes common to all network motifs are drawn in black, while the unique negative feedback loop processes are colored red.
